TTYH1
Organism: Homo sapiens
Identifier: Q9H313
Protein name: Protein tweety homolog 1

Regulation collected from pathway and interaction resources:
- GPR37 (Prosaposin receptor GPR37) acts on TTYH1 [Cellinker; PMID 25402006]

Intercellular roles and location: adhesion, cell adhesion, cell surface, extracellular, intracellular, ion channel, plasma membrane, transmembrane, transporter